[acyl-carrier-protein] S-acetyltransferase
Rhea reaction RHEA:41788

Enzyme classification: EC 2.3.1.38, [acyl-carrier-protein] S-acetyltransferase
Equation: holo-[ACP] + acetyl-CoA = acetyl-[ACP] + CoA
Left side:
- holo-[ACP]: GENERIC:9685; reactive part O-(pantetheine-4'-phosphoryl)-L-serine residue (CHEBI:64479)
- acetyl-CoA [acetyl-CoA(4−)]: CHEBI:57288; formula C23H34N7O17P3S, charge -4; SMILES CC(=O)SCCNC(=O)CCNC(=O)[C@H](O)C(C)(C)COP(=O)([O-])OP(=O)([O-])OC[C@H]1O[C@@H](n2cnc3c(N)ncnc32)[C@H](O)[C@@H]1OP(=O)([O-])[O-]
Right side:
- acetyl-[ACP]: GENERIC:9621; reactive part O-(S-acetylpantetheine-4'-phosphoryl)-L-serine residue (CHEBI:78446)
- CoA [coenzyme A(4−)]: CHEBI:57287; formula C21H32N7O16P3S, charge -4; SMILES CC(C)(COP(=O)([O-])OP(=O)([O-])OC[C@H]1O[C@@H](n2cnc3c(N)ncnc32)[C@H](O)[C@@H]1OP(=O)([O-])[O-])[C@@H](O)C(=O)NCCC(=O)NCCS
Reaction SMILES (left to right): *N[C@@H](COP(=O)([O-])OCC(C)(C)[C@@H](O)C(=O)NCCC(=O)NCCS)C(*)=O.CC(=O)SCCNC(=O)CCNC(=O)[C@H](O)C(C)(C)COP(=O)([O-])OP(=O)([O-])OC[C@H]1O[C@@H](N2C=NC3=C2N=CN=C3N)[C@H](O)[C@@H]1OP(=O)([O-])[O-]>>*N[C@@H](COP(=O)([O-])OCC(C)(C)[C@@H](O)C(=O)NCCC(=O)NCCSC(C)=O)C(*)=O.CC(C)(COP(=O)([O-])OP(=O)([O-])OC[C@H]1O[C@@H](N2C=NC3=C2N=CN=C3N)[C@H](O)[C@@H]1OP(=O)([O-])[O-])[C@@H](O)C(=O)NCCC(=O)NCCS
Status: approved, chemically balanced.
Gene Ontology function: GO:0004313 [acyl-carrier-protein] S-acetyltransferase activity
Cross-references: EcoCyc ACP-S-ACETYLTRANSFER-RXN; MetaCyc ACP-S-ACETYLTRANSFER-RXN; KEGG R01624

Enzymes curated in Swiss-Prot (18 proteins, 16 organisms):
- Gallus gallus (Chicken): FASN, Fatty acid synthase (P12276; physiological direction left-to-right; experimental; PMID:6654913, PMID:6654914)
- Homo sapiens (Human): FASN, Fatty acid synthase (P49327; physiological direction left-to-right; experimental; PMID:26851298, PMID:7567999, PMID:8962082, PMID:9356448)
- Mus musculus (Mouse): Fasn, Fatty acid synthase (P19096; physiological direction left-to-right; experimental; PMID:29328619)
- Rattus norvegicus (Rat): Fasn, Fatty acid synthase (P12785; physiological direction left-to-right; experimental; PMID:18096506, PMID:8250834, PMID:8756713)
- Aspergillus nidulans (strain FGSC A4 / ATCC 38163 / CBS 112.46 / NRRL 194 / M139) (Emericella nidulans): pkiC, Fatty acid synthase beta subunit pkiC (A0A1U8QK63; by similarity); stcK, Fatty acid synthase beta subunit stcK (Q00706; by similarity); atnM, Fatty acid synthase beta subunit aflB (Q5AV07; by similarity)
- Aspergillus oryzae (strain ATCC 42149 / RIB 40) (Yellow koji mold): oryfasB, Fatty acid synthase subunit beta (Q2TXG3; by similarity)
- Aspergillus parasiticus (strain ATCC 56775 / NRRL 5862 / SRRC 143 / SU-1): aflB, Fatty acid synthase beta subunit aflB (Q8TGA1; curator inference; PMID:16256699)
- Bos taurus (Bovine): FASN, Fatty acid synthase (Q71SP7; physiological direction left-to-right; curator inference; PMID:16772574)
- Candida albicans (Yeast): FAS1, Fatty acid synthase subunit beta (P34731)
- Cochliobolus carbonum (Maize leaf spot fungus) (Bipolaris zeicola): TOXC, Fatty acid synthase beta subunit TOXC (Q92215; by similarity)
- Dothistroma septosporum (strain NZE10 / CBS 128990) (Red band needle blight fungus) (Mycosphaerella pini): hexB, Fatty acid synthase beta subunit hexB (M2XHU6; by similarity)
- Gibberella zeae (strain ATCC MYA-4620 / CBS 123657 / FGSC 9075 / NRRL 31084 / PH-1) (Wheat head blight fungus) (Fusarium graminearum): FG00037, Fatty acid synthase subunit beta (I1S489; by similarity)
- Monascus ruber (Mold): pigK, Fatty acid synthase beta subunit pigK (A0A1C8AX29; by similarity)
- Saccharomyces cerevisiae (strain ATCC 204508 / S288c) (Baker's yeast): FAS1, Fatty acid synthase subunit beta (P07149)
- Schizosaccharomyces pombe (strain 972 / ATCC 24843) (Fission yeast): fas1, Fatty acid synthase subunit beta (Q9UUG0)
- Yarrowia lipolytica (strain CLIB 122 / E 150) (Yeast) (Candida lipolytica): FAS1, Fatty acid synthase subunit beta (P34229)

Literature: PMID:7567999, PMID:29328619, PMID:9356448, PMID:365179, PMID:8962082, PMID:30394635
